Reaction: NADH + H+ + Lawsone <-> NAD+ + Leucolawsone (SABIO-RK)
MetaNetX Reaction: MNXR131577

Bacillus subtilis: Oxidoreductases (EC 1). Source: Enzymatic reduction of complex redox dyes using NADH-dependent reductase from Bacillus subtilis coupled with cofactor regeneration (PMID 19662398).
  - NADH + H+ + Lawsone => Leucolawsone + NAD+; rate law Michaelis-Menten; pH 7, 25 °C; concentration(NADH) 6.25e-07 to 0.000125 M, concentration(unknown compound) 8.334e-07 katal l^-1, concentration(Lawsone) 2.5e-06 M, Km(NADH) 0.00012 ± 3.4e-05 M, Vmax/Km(NADH) 0.7083 s^-1, Vmax 8.5e-05 ± 1.233e-05 M s^-1
  - H+ + Lawsone + NADH => NAD+ + Leucolawsone; rate law Michaelis-Menten; pH 9, 25 °C; concentration(unknown compound) 8.334e-07 katal l^-1, concentration(NADH) 6.25e-07 to 0.000125 M, Vmax/Km(NADH) 4.217 s^-1, Vmax 8.433e-05 ± 1.433e-05 M s^-1, concentration(Lawsone) 2.5e-06 M, Km(NADH) 2e-05 ± 1.2e-05 M
  - H+ + NADH + Lawsone => NAD+ + Leucolawsone; rate law Michaelis-Menten; pH 11, 25 °C; concentration(unknown compound) 8.334e-07 katal l^-1, Km(NADH) 4e-05 ± 5e-05 M, concentration(NADH) 6.25e-07 to 0.000125 M, Vmax/Km(NADH) 3.167 s^-1, concentration(Lawsone) 2.5e-06 M, Vmax 0.0001267 ± 1.65e-05 M s^-1